Ubiquitination mediates the NF‐KB activation and nuclear translocation
Ubiquitination in melanoma pathogenesis and treatment. Jinyuan Ma, et al. Cancer Med. 2017 Jun;6(6):1362-1377. PMC5463089, Figure 2

(A) Ubiquitination mediates the NF‐κB activation and nuclear translocation. β‐Trcp is the main E3 ligase in the IκB ubiquitination reaction. It can connect the ubiquitin chains to the IκB, facilitating the IκB phosphorylation, which subsequently leads to the nuclear translocation of NF‐κB. In addition, Braf promotes the expression of β‐Trcp. (B) Ubiquitination and deubiquitination of MITF. The ubiquitin‐conjugating enzyme hUBC9 directly interacted with MITF and subjected it for degradation by ubiquitin‐proteasome system. However, deubiquitinase USP13 can stabilize MITF expression and prolong its half‐life. Additionally, SUMOylation of MITF by SUMO1/SUMO2 mediates MITF binding to the HIF1A promoter and increases its transcriptional activity. (C) Ubiquitination of proteins in cell cycle.CDKN2A encodes two melanoma inhibitors: P14ARF and P16INK4a, both of which are partly coded by the exon 2 and exon 3 regions of CDKN2A, and down‐regulates MDM2 (P53 inhibitor) and CDK4/6‐cyclin D1 pathway (suppresses the Rb protein expression), respectively. However, FBXO31/FBXO4 leads to G1 arrest through reducing cyclin D1 expression, subsequently impedes tumor cell growth. On the other side, SKP2 mediates CDK inhibitor P27kip1 ubiquitination and degradation, and promotes cell cycle in melanoma. Ub indicates ubiquitin; P, inorganic phosphate; E1a/E1b/E2/E3, exons on CDKN2A. MITF, microphthalmia‐associated transcription factor.

Possible Homo sapiens genes, matched automatically to the figure's text: BRAF, USP13, MITF, SUMO1, SUMO2, TRPM1, HIF1A, SKP2, FBXO4, CCND1, MDM2
